6-fluorotestosterone
Chrysemys picta, Comparative Toxicogenomics Database, MeSH C017321

Interactions in context:
- 17 alpha-Hydroxyprogesterone Caproate inhibits the reaction [[6-fluorotestosterone co-treated with Norgestrel] binds to and results in increased activity of AR protein] (PMID 33049310)
- 17-alpha-Hydroxyprogesterone inhibits the reaction [[6-fluorotestosterone co-treated with Norgestrel] binds to and results in increased activity of AR protein] (PMID 33049310)
- 1-hydroxypyrene inhibits the reaction [[6-fluorotestosterone co-treated with Norgestrel] binds to and results in increased activity of AR protein] (PMID 33049310)
- 2,2-bis(4-hydroxyphenyl)-1,1,1-trichloroethane inhibits the reaction [[6-fluorotestosterone co-treated with Norgestrel] binds to and results in increased activity of AR protein] (PMID 33049310)
- 2,2'-bisphenol F inhibits the reaction [[6-fluorotestosterone co-treated with Norgestrel] binds to and results in increased activity of AR protein] (PMID 33049310)
- 2,4,5-trichlorophenol inhibits the reaction [[6-fluorotestosterone co-treated with Norgestrel] binds to and results in increased activity of AR protein] (PMID 33049310)
- 2,4,6-triiodophenol inhibits the reaction [[6-fluorotestosterone co-treated with Norgestrel] binds to and results in increased activity of AR protein] (PMID 33049310)
- 2,5-di-tert-butylhydroquinone inhibits the reaction [[6-fluorotestosterone co-treated with Norgestrel] binds to and results in increased activity of AR protein] (PMID 33049310)
- 2-chloro-4-phenylphenol inhibits the reaction [[6-fluorotestosterone co-treated with Norgestrel] binds to and results in increased activity of AR protein] (PMID 33049310)
- 2-tolidine inhibits the reaction [[6-fluorotestosterone co-treated with Norgestrel] binds to and results in increased activity of AR protein] (PMID 33049310)
- 3-iodo-2-propynylbutylcarbamate inhibits the reaction [[6-fluorotestosterone co-treated with Norgestrel] binds to and results in increased activity of AR protein] (PMID 33049310)
- 3-phenoxybenzylalcohol inhibits the reaction [[6-fluorotestosterone co-treated with Norgestrel] binds to and results in increased activity of AR protein] (PMID 33049310)
- 4,4'-dichlorodiphenyl sulfone inhibits the reaction [[6-fluorotestosterone co-treated with Norgestrel] binds to and results in increased activity of AR protein] (PMID 33049310)
- 4-cumylphenol inhibits the reaction [[6-fluorotestosterone co-treated with Norgestrel] binds to and results in increased activity of AR protein] (PMID 33049310)
- 4-phenylphenol inhibits the reaction [[6-fluorotestosterone co-treated with Norgestrel] binds to and results in increased activity of AR protein] (PMID 33049310)
- 4-tert-octylphenol inhibits the reaction [[6-fluorotestosterone co-treated with Norgestrel] binds to and results in increased activity of AR protein] (PMID 33049310)
- 6-fluorotestosterone binds to and results in increased activity of AR protein (PMID 33049310)
- [6-fluorotestosterone co-treated with Norgestrel] binds to and results in increased activity of AR protein (PMID 33049310)
- 7-dimethylamino-4-methylcoumarin inhibits the reaction [[6-fluorotestosterone co-treated with Norgestrel] binds to and results in increased activity of AR protein] (PMID 33049310)
- 9-phenanthrol inhibits the reaction [[6-fluorotestosterone co-treated with Norgestrel] binds to and results in increased activity of AR protein] (PMID 33049310)
- acetochlor inhibits the reaction [[6-fluorotestosterone co-treated with Norgestrel] binds to and results in increased activity of AR protein] (PMID 33049310)
- acetyl methyl tetramethyl tetralin inhibits the reaction [[6-fluorotestosterone co-treated with Norgestrel] binds to and results in increased activity of AR protein] (PMID 33049310)
- afimoxifene inhibits the reaction [[6-fluorotestosterone co-treated with Norgestrel] binds to and results in increased activity of AR protein] (PMID 33049310)
- alpha-isomethylionone inhibits the reaction [[6-fluorotestosterone co-treated with Norgestrel] binds to and results in increased activity of AR protein] (PMID 33049310)
- Apigenin inhibits the reaction [[6-fluorotestosterone co-treated with Norgestrel] binds to and results in increased activity of AR protein] (PMID 33049310)
- atraric acid inhibits the reaction [[6-fluorotestosterone co-treated with Norgestrel] binds to and results in increased activity of AR protein] (PMID 33049310)
- Azinphosmethyl inhibits the reaction [[6-fluorotestosterone co-treated with Norgestrel] binds to and results in increased activity of AR protein] (PMID 33049310)
- bicalutamide inhibits the reaction [[6-fluorotestosterone co-treated with Norgestrel] binds to and results in increased activity of AR protein] (PMID 33049310)
- bisphenol AF inhibits the reaction [[6-fluorotestosterone co-treated with Norgestrel] binds to and results in increased activity of AR protein] (PMID 33049310)
- bisphenol A inhibits the reaction [[6-fluorotestosterone co-treated with Norgestrel] binds to and results in increased activity of AR protein] (PMID 33049310)
- bromadiolone inhibits the reaction [[6-fluorotestosterone co-treated with Norgestrel] binds to and results in increased activity of AR protein] (PMID 33049310)
- bromuconazole inhibits the reaction [[6-fluorotestosterone co-treated with Norgestrel] binds to and results in increased activity of AR protein] (PMID 33049310)
- butylbenzyl phthalate inhibits the reaction [[6-fluorotestosterone co-treated with Norgestrel] binds to and results in increased activity of AR protein] (PMID 33049310)
- butylphen inhibits the reaction [[6-fluorotestosterone co-treated with Norgestrel] binds to and results in increased activity of AR protein] (PMID 33049310)
- chlorobenzilate inhibits the reaction [[6-fluorotestosterone co-treated with Norgestrel] binds to and results in increased activity of AR protein] (PMID 33049310)
- chloroxylenol inhibits the reaction [[6-fluorotestosterone co-treated with Norgestrel] binds to and results in increased activity of AR protein] (PMID 33049310)
- Clomiphene inhibits the reaction [[6-fluorotestosterone co-treated with Norgestrel] binds to and results in increased activity of AR protein] (PMID 33049310)
- clorophene inhibits the reaction [[6-fluorotestosterone co-treated with Norgestrel] binds to and results in increased activity of AR protein] (PMID 33049310)
- Coumaphos inhibits the reaction [[6-fluorotestosterone co-treated with Norgestrel] binds to and results in increased activity of AR protein] (PMID 33049310)
- Cyproterone Acetate inhibits the reaction [[6-fluorotestosterone co-treated with Norgestrel] binds to and results in increased activity of AR protein] (PMID 33049310)
- d,d-T80-prallethrin inhibits the reaction [[6-fluorotestosterone co-treated with Norgestrel] binds to and results in increased activity of AR protein] (PMID 33049310)
- DDT inhibits the reaction [[6-fluorotestosterone co-treated with Norgestrel] binds to and results in increased activity of AR protein] (PMID 33049310)
- Dehydroepiandrosterone inhibits the reaction [[6-fluorotestosterone co-treated with Norgestrel] binds to and results in increased activity of AR protein] (PMID 33049310)
- devrinol inhibits the reaction [[6-fluorotestosterone co-treated with Norgestrel] binds to and results in increased activity of AR protein] (PMID 33049310)
- diallyl phthalate inhibits the reaction [[6-fluorotestosterone co-treated with Norgestrel] binds to and results in increased activity of AR protein] (PMID 33049310)
- Dichlorodiphenyldichloroethane inhibits the reaction [[6-fluorotestosterone co-treated with Norgestrel] binds to and results in increased activity of AR protein] (PMID 33049310)
- Dichlorodiphenyl Dichloroethylene inhibits the reaction [[6-fluorotestosterone co-treated with Norgestrel] binds to and results in increased activity of AR protein] (PMID 33049310)
- dicloran inhibits the reaction [[6-fluorotestosterone co-treated with Norgestrel] binds to and results in increased activity of AR protein] (PMID 33049310)
- Diethylstilbestrol inhibits the reaction [[6-fluorotestosterone co-treated with Norgestrel] binds to and results in increased activity of AR protein] (PMID 33049310)
- dimethomorph inhibits the reaction [[6-fluorotestosterone co-treated with Norgestrel] binds to and results in increased activity of AR protein] (PMID 33049310)
- diniconazole inhibits the reaction [[6-fluorotestosterone co-treated with Norgestrel] binds to and results in increased activity of AR protein] (PMID 33049310)
- Disulfiram inhibits the reaction [[6-fluorotestosterone co-treated with Norgestrel] binds to and results in increased activity of AR protein] (PMID 33049310)
- dithiopyr inhibits the reaction [[6-fluorotestosterone co-treated with Norgestrel] binds to and results in increased activity of AR protein] (PMID 33049310)
- Diuron inhibits the reaction [[6-fluorotestosterone co-treated with Norgestrel] binds to and results in increased activity of AR protein] (PMID 33049310)
- Endosulfan inhibits the reaction [[6-fluorotestosterone co-treated with Norgestrel] binds to and results in increased activity of AR protein] (PMID 33049310)
- enilconazole inhibits the reaction [[6-fluorotestosterone co-treated with Norgestrel] binds to and results in increased activity of AR protein] (PMID 33049310)
- Equilin inhibits the reaction [[6-fluorotestosterone co-treated with Norgestrel] binds to and results in increased activity of AR protein] (PMID 33049310)
- Estriol inhibits the reaction [[6-fluorotestosterone co-treated with Norgestrel] binds to and results in increased activity of AR protein] (PMID 33049310)
- Estrone inhibits the reaction [[6-fluorotestosterone co-treated with Norgestrel] binds to and results in increased activity of AR protein] (PMID 33049310)
- ethafluralin inhibits the reaction [[6-fluorotestosterone co-treated with Norgestrel] binds to and results in increased activity of AR protein] (PMID 33049310)
- Ethinyl Estradiol inhibits the reaction [[6-fluorotestosterone co-treated with Norgestrel] binds to and results in increased activity of AR protein] (PMID 33049310)
- fenamiphos inhibits the reaction [[6-fluorotestosterone co-treated with Norgestrel] binds to and results in increased activity of AR protein] (PMID 33049310)
- fenarimol inhibits the reaction [[6-fluorotestosterone co-treated with Norgestrel] binds to and results in increased activity of AR protein] (PMID 33049310)
- Fenitrothion inhibits the reaction [[6-fluorotestosterone co-treated with Norgestrel] binds to and results in increased activity of AR protein] (PMID 33049310)
- Fenthion inhibits the reaction [[6-fluorotestosterone co-treated with Norgestrel] binds to and results in increased activity of AR protein] (PMID 33049310)
- Finasteride inhibits the reaction [[6-fluorotestosterone co-treated with Norgestrel] binds to and results in increased activity of AR protein] (PMID 33049310)
- fludioxonil inhibits the reaction [[6-fluorotestosterone co-treated with Norgestrel] binds to and results in increased activity of AR protein] (PMID 33049310)
- fluoranthene inhibits the reaction [[6-fluorotestosterone co-treated with Norgestrel] binds to and results in increased activity of AR protein] (PMID 33049310)
- Flutamide inhibits the reaction [[6-fluorotestosterone co-treated with Norgestrel] binds to and results in increased activity of AR protein] (PMID 33049310)
- hydroxyflutamide inhibits the reaction [[6-fluorotestosterone co-treated with Norgestrel] binds to and results in increased activity of AR protein] (PMID 33049310)
- iprodione inhibits the reaction [[6-fluorotestosterone co-treated with Norgestrel] binds to and results in increased activity of AR protein] (PMID 33049310)
- Levonorgestrel inhibits the reaction [[6-fluorotestosterone co-treated with Norgestrel] binds to and results in increased activity of AR protein] (PMID 33049310)
- Linuron inhibits the reaction [[6-fluorotestosterone co-treated with Norgestrel] binds to and results in increased activity of AR protein] (PMID 33049310)
- Melengestrol Acetate inhibits the reaction [[6-fluorotestosterone co-treated with Norgestrel] binds to and results in increased activity of AR protein] (PMID 33049310)
- Mestranol inhibits the reaction [[6-fluorotestosterone co-treated with Norgestrel] binds to and results in increased activity of AR protein] (PMID 33049310)
- metconazole inhibits the reaction [[6-fluorotestosterone co-treated with Norgestrel] binds to and results in increased activity of AR protein] (PMID 33049310)
- Methoxychlor inhibits the reaction [[6-fluorotestosterone co-treated with Norgestrel] binds to and results in increased activity of AR protein] (PMID 33049310)
- Methyl Parathion inhibits the reaction [[6-fluorotestosterone co-treated with Norgestrel] binds to and results in increased activity of AR protein] (PMID 33049310)
- metolachlor inhibits the reaction [[6-fluorotestosterone co-treated with Norgestrel] binds to and results in increased activity of AR protein] (PMID 33049310)
- Mitotane inhibits the reaction [[6-fluorotestosterone co-treated with Norgestrel] binds to and results in increased activity of AR protein] (PMID 33049310)
- N-(2-ethylhexyl)-5-norbornene-2,3-dicarboxamide inhibits the reaction [[6-fluorotestosterone co-treated with Norgestrel] binds to and results in increased activity of AR protein] (PMID 33049310)
- nilutamide inhibits the reaction [[6-fluorotestosterone co-treated with Norgestrel] binds to and results in increased activity of AR protein] (PMID 33049310)
- nitrofen inhibits the reaction [[6-fluorotestosterone co-treated with Norgestrel] binds to and results in increased activity of AR protein] (PMID 33049310)
- nonylphenol inhibits the reaction [[6-fluorotestosterone co-treated with Norgestrel] binds to and results in increased activity of AR protein] (PMID 33049310)
- o,p'-DDT inhibits the reaction [[6-fluorotestosterone co-treated with Norgestrel] binds to and results in increased activity of AR protein] (PMID 33049310)
- oxybenzone inhibits the reaction [[6-fluorotestosterone co-treated with Norgestrel] binds to and results in increased activity of AR protein] (PMID 33049310)
- pendimethalin inhibits the reaction [[6-fluorotestosterone co-treated with Norgestrel] binds to and results in increased activity of AR protein] (PMID 33049310)
- phenanthrene inhibits the reaction [[6-fluorotestosterone co-treated with Norgestrel] binds to and results in increased activity of AR protein] (PMID 33049310)
- phenothiazine inhibits the reaction [[6-fluorotestosterone co-treated with Norgestrel] binds to and results in increased activity of AR protein] (PMID 33049310)
- phosalone inhibits the reaction [[6-fluorotestosterone co-treated with Norgestrel] binds to and results in increased activity of AR protein] (PMID 33049310)
- prochloraz inhibits the reaction [[6-fluorotestosterone co-treated with Norgestrel] binds to and results in increased activity of AR protein] (PMID 33049310)
- procymidone inhibits the reaction [[6-fluorotestosterone co-treated with Norgestrel] binds to and results in increased activity of AR protein] (PMID 33049310)
- Propanil inhibits the reaction [[6-fluorotestosterone co-treated with Norgestrel] binds to and results in increased activity of AR protein] (PMID 33049310)
- propiconazole inhibits the reaction [[6-fluorotestosterone co-treated with Norgestrel] binds to and results in increased activity of AR protein] (PMID 33049310)
- p-tert-amylphenol inhibits the reaction [[6-fluorotestosterone co-treated with Norgestrel] binds to and results in increased activity of AR protein] (PMID 33049310)
- pyrene inhibits the reaction [[6-fluorotestosterone co-treated with Norgestrel] binds to and results in increased activity of AR protein] (PMID 33049310)
- S-methyl benzo(1,2,3)thiadiazole-7-carbothioate inhibits the reaction [[6-fluorotestosterone co-treated with Norgestrel] binds to and results in increased activity of AR protein] (PMID 33049310)
- Spironolactone inhibits the reaction [[6-fluorotestosterone co-treated with Norgestrel] binds to and results in increased activity of AR protein] (PMID 33049310)
- tebuconazole inhibits the reaction [[6-fluorotestosterone co-treated with Norgestrel] binds to and results in increased activity of AR protein] (PMID 33049310)
- tetrachlorodian inhibits the reaction [[6-fluorotestosterone co-treated with Norgestrel] binds to and results in increased activity of AR protein] (PMID 33049310)
- Tetrachlorvinphos inhibits the reaction [[6-fluorotestosterone co-treated with Norgestrel] binds to and results in increased activity of AR protein] (PMID 33049310)
- tri-(2-ethylhexyl)trimellitate inhibits the reaction [[6-fluorotestosterone co-treated with Norgestrel] binds to and results in increased activity of AR protein] (PMID 33049310)
- tributyl phosphate inhibits the reaction [[6-fluorotestosterone co-treated with Norgestrel] binds to and results in increased activity of AR protein] (PMID 33049310)
- tributyltin inhibits the reaction [[6-fluorotestosterone co-treated with Norgestrel] binds to and results in increased activity of AR protein] (PMID 33049310)
- Triclosan inhibits the reaction [[6-fluorotestosterone co-treated with Norgestrel] binds to and results in increased activity of AR protein] (PMID 33049310)
- triflumizol inhibits the reaction [[6-fluorotestosterone co-treated with Norgestrel] binds to and results in increased activity of AR protein] (PMID 33049310)
- Triiodothyronine inhibits the reaction [[6-fluorotestosterone co-treated with Norgestrel] binds to and results in increased activity of AR protein] (PMID 33049310)
- triphenyl phosphate inhibits the reaction [[6-fluorotestosterone co-treated with Norgestrel] binds to and results in increased activity of AR protein] (PMID 33049310)
- triphenyltin chloride inhibits the reaction [[6-fluorotestosterone co-treated with Norgestrel] binds to and results in increased activity of AR protein] (PMID 33049310)
- tris(1,3-dichloro-2-propyl)phosphate inhibits the reaction [[6-fluorotestosterone co-treated with Norgestrel] binds to and results in increased activity of AR protein] (PMID 33049310)
- triticonazole inhibits the reaction [[6-fluorotestosterone co-treated with Norgestrel] binds to and results in increased activity of AR protein] (PMID 33049310)
- vinclozolin inhibits the reaction [[6-fluorotestosterone co-treated with Norgestrel] binds to and results in increased activity of AR protein] (PMID 33049310)
